# GALC, galactosylceramidase (Homo sapiens)

Lipid-related gene in the LIPID MAPS Proteome Database (LMP002432). Gene ID 2581. UniProt P54803.

Synonyms: -
Map Location: 14q31
EC Number: 3.2.1.46
Summary: This gene encodes a lysosomal protein which hydrolyzes the galactose ester bonds of galactosylceramide, galactosylsphingosine, lactosylceramide, and monogalactosyldiglyceride. Mutations in this gene have been associated with Krabbe disease, also known as globoid cell leukodystrophy. Alternate transcriptional splice variants, encoding different isoforms, have been characterized. [provided by RefSeq, Jul 2008]
Biophysicochemical Properties: pH dependence: Optimum pH is 4.0-4.4.; Temperature dependence: Activity is lost after heating at 52 degrees Celsius for five minutes.;
Catalytic Activity: D-galactosyl-N-acylsphingosine + H(2)O = D- galactose + N-acylsphingosine. {ECO
Disease: Leukodystrophy, globoid cell (GLD) [MIM
Function: Hydrolyzes the galactose ester bonds of galactosylceramide, galactosylsphingosine, lactosylceramide, and monogalactosyldiglyceride. Enzyme with very low activity responsible for the lysosomal catabolism of galactosylceramide, a major lipid in myelin, kidney and epithelial cells of small intestine and colon. {ECO
Similarity: Belongs to the glycosyl hydrolase 59 family.
Subcellular Location: Lysosome.
Tissue Specificity: Detected in urine. Detected in testis, brain and placenta (at protein level). Detected in kidney and liver.
KEGG pathways: Lysosome; Metabolic pathways; Sphingolipid metabolism
Reactome pathways: Glycosphingolipid metabolism
GO function: galactosylceramidase activity (ISS)
GO process: carbohydrate metabolic process (IEA); galactosylceramide catabolic process (ISS); glycosphingolipid metabolic process (TAS); small molecule metabolic process (TAS); sphingolipid metabolic process (TAS)
GO component: extracellular vesicular exosome (IDA); lysosomal lumen (TAS); lysosome (TAS)
Domains: Glycoside hydrolase superfamily; Glycoside hydrolase, catalytic domain; Glycoside hydrolase, family 59